# Hnrnpk (heterogeneous nuclear ribonucleoprotein K)

Organism: Mus musculus
Source: PhosphoSitePlus regulatory sites

Modified sites with a known effect (2):
- S116 phosphorylation: EEGLQLPsPTATSQL | function: intracellular localization | PMID 20960454
- S302 phosphorylation: GRGGRGGsRARNLPL | function: molecular association, regulation | process: translation, induced | other binding: RNA (induced) | PMID 17581920

Protein type: RNA splicing; RNA-binding; Spliceosome
UniProt: P61979-2
